Organism: Mycobacterium tuberculosis H37Rv
Source: CoryneRegNet 7

Activated targets (1):
- Rv0793, monooxygenase: site CGGGCGCTTG, experimental (Minch et al. 2015), PMID 25581030

Repressed targets (4):
Operon starting at Rv3548c
  - Rv3549c, short-chain type dehydrogenase/reductase: site AGCAAGCACTTGCT, experimental (Minch et al. 2015), PMID 25581030
  - echA20 (Rv3550), enoyl-CoA hydratase EchA20: site AGCAAGCACTTGCT, experimental (Minch et al. 2015), PMID 25581030
Operon starting at Rv3556c
  - fadE30 (Rv3560c), acyl-CoA dehydrogenase FadE30: site AGCAAGCGCTTGG, experimental (Minch et al. 2015), PMID 25581030
  - fadD3 (Rv3561), fatty-acid--CoA ligase FadD3: site AGCAAGCGCTTGG, experimental (Minch et al. 2015), PMID 25581030

Regulon: Rv3557c regulon
Regulator gene: HTH-type transcriptional regulator KstR2
